MNXR161910: Phospholipid: diacylglycerol acyltransferase (16:0/20:5(5Z,8Z,11Z,14Z,17Z)/22:6(4Z,7Z,10Z,13Z,16Z,19Z))

Reaction: 1,2-Diacyl-sn-glycerol(16:0/20:5(5Z,8Z,11Z,14Z,17Z)) + Phosphatidylethanolamine(18:0/22:6(4Z,7Z,10Z,13Z,16Z,19Z)) = Triacylglycerol (16:0/20:5(5Z,8Z,11Z,14Z,17Z)/22:6(4Z,7Z,10Z,13Z,16Z,19Z)) + 1-octadecanoyl-sn-glycero-3-phosphoethanolamine
Not balanced or not checked.
Compounds:
- 1,2-Diacyl-sn-glycerol(16:0/20:5(5Z,8Z,11Z,14Z,17Z)) (MNXM1091517; biggM:12dgr160205n3)
- Phosphatidylethanolamine(18:0/22:6(4Z,7Z,10Z,13Z,16Z,19Z)) (MNXM1093874; biggM:pe180226n3)
- Triacylglycerol (16:0/20:5(5Z,8Z,11Z,14Z,17Z)/22:6(4Z,7Z,10Z,13Z,16Z,19Z)) (MNXM1094185; biggM:tag160205n3226n3)
- 1-octadecanoyl-sn-glycero-3-phosphoethanolamine (MNXM722840; chebi:75036), C23H48NO7P, charge 0, SMILES CCCCCCCCCCCCCCCCCC(=O)OC[C@@H](O)COP(=O)([O-])OCC[NH3+]

The same reaction in each source database:
- BiGG PLDAGAT_PALM_EPA_DHA_PE_12_c (Phospholipid: diacylglycerol acyltransferase (16:0/20:5(5Z,8Z,11Z,14Z,17Z)/22:6(4Z,7Z,10Z,13Z,16Z,19Z))): 1-Acyl-sn-glycero-3-phosphoethanolamine (n-C18:0) + Triacylglycerol (16:0/20:5(5Z,8Z,11Z,14Z,17Z)/22:6(4Z,7Z,10Z,13Z,16Z,19Z)) = 1,2-Diacyl-sn-glycerol(16:0/20:5(5Z,8Z,11Z,14Z,17Z)) + Phosphatidylethanolamine(18:0/22:6(4Z,7Z,10Z,13Z,16Z,19Z))
